Caption: Working model: Raw regulates the ability of injured axons and dendrites to degenerate by restraining a JNK-dependent transcriptional program. Signaling downstream of the Wallenda/DLK kinase after axonal injury and in other conditions of stress () regulates multiple JNK-dependent responses. These include promotion of axonal degeneration, which may occur locally in injured axons independently of the nucleus (; ), and downstream events that involve transcription factors including Fos and Jun: regenerative axon sprouting (; ), global upregulation of microtubule dynamics (; ), and protection of neurites from degeneration (, ; ). Our data suggest that Raw regulates protective signaling without influencing sprouting or increasing microtubule dynamics. Because the nuclear localization of Jun(Jra) is altered (increased) in raw mutants (), we propose that this specificity might occur via the regulation of different transcription factor complexes. Raw may therefore provide a new inroad to functionally separate pathways that share dependence upon the JNK MAP kinase.
Paper: Degeneration of Injured Axons and Dendrites Requires Restraint of a Protective JNK Signaling Pathway by the Transmembrane Protein Raw. Yan Hao, et al. J Neurosci. 2019 Oct 23;39(43):8457-8470. PMC6807270, F8
Pathway figure: Working model: Raw regulates the ability of injured axons and dendrites to degenerate by restraining a JNK-dependent transcriptional program
